Regulon: ULS1 regulon
Organism: Saccharomyces cerevisiae S288c
Source: YEASTRACT+
Targets: 702 genes: 0 with DNA binding evidence, 702 with expression evidence, 0 with both
Sign: positive means that the factor raises the gene's expression
Systematic name: YOR191W
Product: translocase ULS1

Microarray analysis - WT vs TF Deletion (indirect evidence; Reimand 2010, PMID 20385592). Strain BY4741; S288C; R1158. Condition: Standard YPD conditions Dataset ewxtracted from The Longhorn Array Database (LAD). Transcription factor gene deletion. Genes negatively regulated (256):
TIM12, SIF2, YBR116C, HSL7, YSY6, POP7, YBR190W, AIM4, GPX2, MIC12, MRPL27, YBR284W, KRR1, RRP7, POL4, HTL1, TAF2, HMRA1, YCR097W-A, CDC13, SNF3, RPL35A, RPL41A, PCL9, DHH1,
YDL152W, RPL35B, RPL41B, RAM1, RPL31A, BRE1, EMC10, SSS1, RRP1, SPO71, ARP10, HPR1, CDC37, PFU1, ESF1, RGA2, RRP17, MFA1, API2, NOP16, SBH2, CAJ1, ALD5, UTP7, LSM4,
SPT15, SWP82, GYP8, STE2, LPD1, HSP12, MIC19, AIP5, RPL29, RPS26A, CUE3, LSG1, VPS45, MPS2, RPB9, AGA2, RPL24A, ALK1, LEU1, VMA7, UPF3, YGR117C, RPL24B, PHO81, RIE1,
YTA7, TAF1, PXR1, TIM10, RPL27A, RPS27B, YHI9, CUP1-1, CUP1-2, NOP10, NMD2, LRP1, RPL42B, RPC10, LIN1, UTP9, BAT1, RRT14, YIL100W, SDS3, NEO1, EMC5, FAF1, BAR1, URM1,
DAL7, NRE1, CBP1, YJL195C, BUD19, RPA34, SMT1, CHS6, MPS3, RPC17, MPP10, TMA22, URA1, STE6, EBP2, KDX1, ELF1, LTV1, CTK1, RRN3, OAC1, SEG2, YPF1, UTP11, MIF2,
YKL069W, CMS1, SDO1, SNF7, FCF2, FYV7, YLR124W, SMD3, YLR184W, RPL37A, YKE2, RSA3, DBP9, GAS2, YLR366W, REH1, YLR415C, VPS36, RPN13, LSM3, YML108W, TAF13, UTP14, YML089C, ATP18,
ORC1, TEM1, SPC2, MRPL39, GIS4, MSS1, IOC4, YMR057C, CTF13, SRT1, CIN4, DNF3, SIP18, ECM5, HFA1, YMR209C, TRI1, RNA1, RNT1, YMR245W, TIF11, SAP30, KRI1, ATX1, GIS2,
RTC4, PDR16, JJJ1, IES2, KAR1, RPL42A, YNL150W, PGA2, LSM7, YNL146W, NOP15, MIC27, YPT53, TOP2, TOM7, HHF2, NOP8, RIB4, RPL25, MDH2, ZEO1, ATG34, YOR008C-A, SKI7, BUD21,
OST2, IRC14, TOA1, SLK19, RPB10, YOR225W, ISU2, RPL33B, PUS7, TMA16, CDC31, RPN8, RBL2, YOR268C, MOD5, YOR277C, RRP36, YOR292C, PDR10, YOR345C, CIR2, SNX3, GDH1, YAR1, CHP1,
GUP2, CTI6, NIP100, NOP53, YPL108W, YPL080C, YPL071C, MFM1, NOP4, ATP20, MAK16, VPS8, BUD14, YBL094C, ROX3, RPL32, YBL062W, SKT5, YBL053W, YBL028C, LSM2, MCM2, HAP3, RER2, HHF1,
SCO1, TCM62, REB1, RPL19A, TRL1, YHL009W-A

Microarray analysis - WT vs TF Deletion (indirect evidence; Reimand 2010, PMID 20385592). Strain BY4741; S288C; R1158. Condition: Standard YPD conditions Dataset ewxtracted from The Longhorn Array Database (LAD). Transcription factor gene deletion. Genes positively regulated (446):
TEF2, ATG42, ADH5, GDT1, PGI1, KTR3, YBR220C, PDB1, PCS60, ARC40, ALG7, TSC10, SSH1, CTP1, HMLALPHA1, KTA1, LEU2, NFS1, ILV6, PGK1, YCR013C, PMP1, ELO2, MATALPHA1, YCR041W,
THR4, YIH1, CPR4, SOL2, PAT1, ABP1, GCS1, GGC1, NUS1, AIR2, BPL1, VCX1, PCL2, SUB2, SLC1, TSC13, NOP1, RPL4B, ARO3, SED1, ILT1, TVP15, MTC5, CCW22, SAN1,
HOM2, CDC1, CCT6, NUP42, HEM1, RTN1, LYS4, EXG2, DPP1, DPL1, YDR338C, TRR1, SPC110, ATO3, PHO8, SAM2, SNA2, GLY1, UTR4, ANP1, HYP2, YEA6, IRC22, PMI40, PRO3,
CHO1, SAH1, FCY2, GET2, FTR1, YER152C, OXA1, PDA1, YFL067W, SEC53, TUB2, SAD1, YFR006W, CMK1, YFR018C, CSS2, LSB3, RET2, VEL1, ZRT1, HXK2, MTC3, VRG4, SDT1, SIP2,
YGL199C, YIP4, ARO2, ARC1, NUP145, MF(ALPHA)2, GUP1, RPL7A, SDS23, YGL039W, OCH1, SCW11, TRP5, STT3, ERG4, RME1, SMD1, PEX8, TWF1, PIL1, ASN2, CYS4, YIP1, YGR176W, CRH1,
TDH3, ADE3, RPS0A, YHB1, ENO1, SCW4, BGL2, ERV29, YHL005C, MRP4, LAG1, ARG4, THR1, VMA16, BRL1, PUT2, NCP1, YHR078W, APE4, EPT1, NSG1, YCK1, CHS7, DSE2, KEL1,
ENO2, OYE2, GND1, GPI16, ERG9, AIM46, YHR219W, UBP7, AYR1, SIM1, HIS5, POR2, COX5B, LYS12, AVT7, GPP1, DFG10, CBR1, BCY1, YKE4, TIM44, YIA6, VLD1, YAP5, LYS1,
IRC24, ACO2, RPS14B, ATP12, HSP150, CIS3, LCB3, YJL119C, YJL118W, PHS1, CYR1, OST1, SAG1, TDH2, YJR015W, HUL4, ANB1, ARP3, TDA4, STE24, MNS1, PMT4, BAT2, EMC3, SPE1,
STE3, YKL177W, ZRT3, PIR1, PIR3, AVT3, CWP2, CWP1, TEF4, DCW1, UGP1, LAC1, YKR012C, PRY2, PAM17, SRP40, PTR2, SSA2, AAT2, ADE16, SMF3, AFB1, YLR041W, NFG1, PDC1,
ERG3, SHM2, FRS1, RAX2, ALT1, YLR101C, HOG1, PDC5, ACS2, ASP3-2, SAM1, TOS4, MSS51, TUB4, ERF2, HSP60, EXG1, YLR302C, MET17, ACO1, PEX30, NMA1, VRP1, YLR339C, RPP0,
LUG1, TAL1, ADE13, ELO3, VID22, SEC61, YLR379W, CSR1, CCW14, IMD3, MRPL4, GAB1, ERG13, PHO84, ATR1, DAT1, ALO1, TUB1, IMD4, SUR7, TSA1, OST6, PLB2, ANY1, ERG5,
ISF1, ADH3, VBA1, YMR099C, ASC1, ASI1, YMR119W-A, ADE17, RIM11, LDO45, LDO16, YMR155W, DDR48, YMR173W-A, YMR181C, ERG2, GAS3, FMP42, ZRC1, YMR253C, PRP24, DSK2, PRC1, ADE4, ADH2,
GAS1, ELP6, YMR315W, ERR3, EGT2, KRE1, ABH1, YNL319W, RFA2, STB1, MCK1, BXI1, TOS6, LYP1, SLA2, LAP3, ADE12, ALG9, TDA7, SKO1, ESBP6, DMA2, YNL115C, EOS1, NIS1,
SUN4, YNL058C, POR1, SFB2, SLM2, LAP2, ATO2, TIM23, ALG12, MRX15, COQ2, YNR042W, MVD1, LYS9, HOL1, BDS1, SMF1, MCH4, ADH1, ATG19, DSC2, ARG1, GAS5, TOS7, HRD1,
ALG6, SLG1, TIR4, AKR2, MSA1, ALG8, LPX1, OST3, KTR1, CEX1, HEM15, SPR1, ULS1, THI72, MCT1, DSC3, WTM2, WTM1, ENV9, SRL1, YOR248W, SEC63, DGK1, COT1, FAA1,
PMT3, FRT1, MRS2, PYK2, MEK1, GDS1, FIT2, ERR1, ERR2, FEX2, MDL2, YPL264C, FUM1, CLN2, YAH1, YPL251W, RBD2, YPL229W, TPK2, MF(ALPHA)1, MRN1, COX10, SVS1, YPL162C, PEP4,
RPL5, HHO1, SSU1, TIM50, CAM1, ERG10, NCR1, TIP41, TKL1, PRE2, YTH1, RPN7, CUR1, KRE6, DPB2, SMX3, DPM1, BDH1, ERV46, FUN26, SYN8, CYS3, ERP2, KIN3, YAR068W,
YAR075W, YBL083C, ALG3, KIP1, HEK2, PET9, SLA1, CDS1, RPL4A, PRY1, YJL068C, LAS21, TDH1, TAD2, VPS53, YBR219C, CSH1, LYS20, LYS21, YAL069W, YLL044W
